4-(4-(2,3-dihydrobenzo(1,4)dioxin-6-yl)-5-pyridin-2-yl-1H-imidazol-2-yl)benzamide
Rattus norvegicus, Comparative Toxicogenomics Database, MeSH C493177

4-(4-(2,3-dihydrobenzo(1,4)dioxin-6-yl)-5-pyridin-2-yl-1H-imidazol-2-yl)benzamide results in decreased phosphorylation of protein:
- Dvl2 (PMID 21602191)
